Organism: Homo sapiens
Source: DisGeNet, disease

Members (81):
1. ANK3, APOBEC3A, APOBEC3C, C9orf72, CACNA1C, CALR, CARTPT, CD34, CDH17, CRHR1, CSNK1E, CYP27B1, CYP2B6, DGCR8, DLX1, FAAH, FGFR2, FKBP5, FTL, FZD3, GADD45B, GCH1, GNA12, GNB1L, GPR52, GRIK4, GSTP1, HDAC2, HLA-E, HTR5A, KCNH2, KCNH6, LEP, LMOD2, ME2, MED12, MEF2A, NDE1, NDEL1, NPAS1, NPAS3, NPY1R, NQO2, OLIG2, OPRD1, OPRM1, PAK5, PBRM1, PCDH11Y, PCNT
2. PDE10A, PICK1, PLA2G6, PPP3CC, PRKCA, PTPRC, RAPGEF5, SAT1, SEPTIN2, SERPINA3, SHANK1, SHOX2, SLC39A3, SLC6A9, SOBP, SP1, SP3, SP8, ST3GAL1, ST6GALNAC1, TBX1, TCF4, TDO2, TENM4, TET1, TGFB1, TOMM40, TRPM2, TYR, WWC1, ZSCAN31

Category: Nonorganic psychosis